TPSP2 (Homo sapiens): relations recorded in Comparative Toxicogenomics Database

TPSP2 is affected by BKM120 [PMID 36139627]; sotorasib [PMID 36139627]; trametinib [PMID 36139627].